# 25-hydroxyvitamin D-1 alpha hydroxylase, mitochondrial (gene CYP27B1, UniProt O15528, HMDBP01042, locus 12q13.1-q13.3); also called 25-OHD-1 alpha-hydroxylase, 25-hydroxyvitamin D(3) 1-alpha-hydroxylase, Calcidiol 1-monooxygenase, Cytochrome P450 subfamily XXVIIB polypeptide 1, Cytochrome P450C1 alpha, Cytochrome P450VD1-alpha, Cytochrome p450 27B1, VD3 1A hydroxylase

Organism: Homo sapiens
EC: 1.14.15.18
Location: Mitochondrion membrane
General function: Involved in monooxygenase activity
Specific function: Catalyzes the conversion of 25-hydroxyvitamin D3 (25(OH)D) to 1-alpha,25-dihydroxyvitamin D3 (1,25(OH)2D) plays an important role in normal bone growth, calcium metabolism, and tissue differentiation.
Domains: p450 (PF00067)

## Reactions
reaction R03610 (experimental data)

## Pathways
cholecalciferol biosynthesis; Steroid biosynthesis (map00100); Tuberculosis (map05152)

## Associated metabolites
Calcitriol; Calcidiol (PMID 20619365, 10374186, 16061850, 9527847, 16955631, 15887856); Calcium; Heme; NADP; NADPH; Vitamin D3; Oxygen; Water; Ergocalciferol (PMID 17426122, 20525913, 15574355, 16816472, 11686044); Ercalcitriol; Alfacalcidol (PMID 15369780); Hydrogen Ion

## Gene Ontology
Biological process: xenobiotic metabolic process; response to lipopolysaccharide; negative regulation of cell proliferation; negative regulation of cell growth; response to estrogen stimulus; vitamin D catabolic process; bone mineralization; calcium ion homeostasis; calcium ion transport; decidualization; G1 to G0 transition; negative regulation of calcidiol 1-monooxygenase activity; positive regulation of keratinocyte differentiation; positive regulation of vitamin D 24-hydroxylase activity; positive regulation of vitamin D receptor signaling pathway; regulation of bone mineralization; response to interferon-gamma; response to tumor necrosis factor; response to vitamin D; vitamin D biosynthetic process
Cellular component: mitochondrial outer membrane
Function: ion binding; cation binding; metal ion binding; binding; catalytic activity; transition metal ion binding; oxidoreductase activity; electron carrier activity; iron ion binding; monooxygenase activity; heme binding
Molecular function: electron carrier activity; iron ion binding; heme binding; calcidiol 1-monooxygenase activity
Process: metabolic process; oxidation reduction

## References
PMID 9428799, PMID 9344864, PMID 9415400, PMID 9486994, PMID 9837822, PMID 10320521, PMID 10566658, PMID 12050193